TCEA2: pathway-derived functional interactions
Reactome functional interaction network. Organism: Homo sapiens.

TCEA2 is acted on by [expression control] CTCF, EBF1, EP300, ESRRA, ETS1, HNF4G, RAD21.